Organism: Mus musculus

Ligands in cell-cell communication lists:
Glycerol: listed by MEBOCOST; metabolite receptor; PMID 32213983

Receptor: Aqp3
Protein name: Aquaporin-3